CORO1A (coronin, actin binding protein, 1A)
Signalling relations curated in SPIKE. Organism: Homo sapiens.

- Interacts with: UBE2G2 (Y2H) [PMID 17145710, 17353931]; DKK1 (Y2H) [PMID 17145710, 17353931]